# Cell cycle - yeast
KEGG reference pathway map04111
Class: Cellular Processes > Cell growth and death

Mitotic cell cycle progression is accomplished through a reproducible sequence of events, DNA replication (S phase) and mitosis (M phase) separated temporally by gaps (G1 and G2 phases). G1, S, and G2 phases are collectively known as interphase. In yeast Cdc28 is the catalytic subunit of the cyclin-dependent kinase (CDK). At G1 phase Cdc28 associates with G1-cyclins Cln1 to Cln3, while B-type cyclins Clb1 to Clb6 regulate Cdc28 during S, G2, and M phases. Cln3/Cdc28 activity is required for cells to pass through 'start', the commitment point in G1. When Cln3/Cdc28 accumulates more than a certain threshold, SBF (Swi4/Swi6) and MBF (Mbp1/Swi6) are activated, promoting transcription of Cln1, Cln2, and other genes required for S-phase progression. Cln1 and Cln2 interacting with Cdc28 promote activation of B-type cyclin associated CDK, which drives DNA replication and entry into mitosis. Specifically, Cdc28 association with Clb2 and Clb1 promotes entry into mitosis. Cells suffering from DNA damage, spindle misorientation, or spindle assembly defect do not undergo the metaphase-anaphase transition for chromosome segregation and fail to exit from mitosis. The spindle assembly checkpoint activates Mad2, which in turn prevents chromosome segregation by inhibiting degradation of the securin Pds1. Moreover, Pds1 is phosphorylated and stabilized in response to DNA damage in a Chk1-dependent manner. The spindle checkpoint is also involved in the Cdc14 release from the nucleolus. Cdc14 dephosphorylates Swi5, Sic1, and Cdh1, leading to inhibition of Cdc28 and degradation of cyclin required for mitotic exit.

[Interactions and regulation]
  Key: -> activation, -| inhibition, => induced expression, =| repressed expression, --- binding, -+- dissociation, ..> indirect effect, -/- lost interaction, ... state change.
  TTK -> MAD1 (phosphorylation)
  MAD1 -+- the complex of MAD2 + CDC20
  the complex of MAD2 + CDC20 -> the complex of MAD2 + CDC20 + MAD3 + BUB3
  the complex of MAD2 + CDC20 + MAD3 + BUB3 -| the complex of APC1 group (APC1, APC2, APC3, APC4, APC5, APC6, APC7, APC8, APC9, APC10, APC11, APC12, SWM1) + CDC20
  the complex of APC1 group + CDC20 -| PDS1; CDH1 (ubiquitination)
  PDS1 -| ESP1
  ESP1 -| the complex of SMC3 + SMC1 + SCC1 + STAG1_2
  ESP1 -> SLK19
  SLK19 -| the complex of PPP2R2 + PPP2R1/PPP2C
  the complex of PPP2R2 + PPP2R1/PPP2C -> NET1 (dephosphorylation)
  NET1 -| CDC14
  CDC14 -> CDH1; SIC1; SWI5 (dephosphorylation)
  SWI5 => SIC1; the complex of PHO85 + PCL2_9
  SIC1 -| the complex of CDC28 + CLB1/CLB2
  the complex of CDC28 + CLB1/CLB2 -| SWI5 (phosphorylation)
  the complex of DDC1 + MEC3 + HRAD1 --- HRAD17
  the complex of DDC1 + MEC3 + HRAD1 -> MEC1
  HRAD17 -> MEC1
  MCM1 => CLN3
  MCM1 --- YOX1
  YOX1 =| CLN3
  ERK -> FAR1 (phosphorylation)
  FAR1 -| the complex of CDC28 + CLN2/CLN1
  the complex of CDC28 + CLN2/CLN1 -| SIC1; WHI5 (phosphorylation)
  the complex of CDC28 + CLN2/CLN1 -> SWI6 (phosphorylation)
  WHI5 -| the complex of SWI6 + SWI4; the complex of SWI6 + MBP1
  the complex of SWI6 + SWI4 => CLN2/CLN1
  the complex of SWI6 + SWI4 =| YOX1
  the complex of SWI6 + MBP1 => CLB5_6
  SIC1 -| the complex of CDC28 + CLB5_6
  the complex of CDC28 + CLB5_6 -> CDC6 (phosphorylation)
  CDC6 --- ORC1 group (ORC1, ORC2, ORC3, ORC4, ORC5, ORC6)
  ORC1 group --- MCM5 group (MCM5, MCM7, MCM4, MCM2, MCM3, MCM6)
  MCM5 group --- TAH11
  TAH11 --- CDC6
  the complex of SKP1/CUL1/RBX1 + CDC4 -| SIC1; FAR1; CDC6 (ubiquitination)
  the complex of SKP1/CUL1/RBX1 + GRR1 -| CLN2/CLN1 (ubiquitination)
  the complex of BUB1 + BUB3 -> CDC20 (phosphorylation)
  the complex of MAD3 + BUB3 -> the complex of MAD2 + CDC20 + MAD3 + BUB3
  the complex of LCD1 + MEC1 -> RAD9; MRC1; RAD53; CHEK1 (phosphorylation)
  CHEK1 -> PDS1 (phosphorylation)
  RAD9 -> RAD53
  RAD9 -> CHEK1 (indirect effect)
  RAD53 -> CHEK2 (phosphorylation)
  CHEK2 -| RFX1_2_3; SSN6; TUP1
  MRC1 -> RAD53
  the complex of CDC28 + CLN3 -> SWI6 (phosphorylation)
  the complex of CDC28 + CLN3 ..> the complex of PHO85 + PCL1/PCL2_9
  the complex of CDC28 + CLN3 -| WHI5 (phosphorylation)
  the complex of CDC20 + APC1 group -| CLB5_6 (ubiquitination)
  CAK1 -> the complex of CDC28 + CLB1/CLB2 (phosphorylation)
  MIH1 -> CDC28 (dephosphorylation)
  CKS1 --- CDC28
  SPO12 -| FOB1
  FOB1 -| NET1
  CDC5 -| the complex of BFA1 + BUB2 (phosphorylation)
  the complex of BFA1 + BUB2 -| TEM1
  TEM1 -> CDC15
  CDC15 -> DBF2/DBF20 (phosphorylation)
  LTE1 -> TEM1
  PHO81 -| the complex of PHO85 + PHO80
  PHO81 is linked to Orthophosphate (relation type not given)
  the complex of PHO85 + PHO80 -> PHO4 (phosphorylation)
  CDC45 --- MCM5 group
  the complex of DBF4 + CDC7 -> MCM5 group (phosphorylation)
  CDR1 -| SWE1 (phosphorylation)
  SWE1 -| the complex of CDC28 + CLB1/CLB2 (phosphorylation)
  DYRK2_3_4 -| CDR2 (phosphorylation)
  CDR2 ..> SWE1
  the complex of SKP1/CUL1/RBX1 + MET30 -| SWE1 (ubiquitination)
  KCC4 -| SWE1 (phosphorylation)
  the complex of HSL1 + PRMT5 -| SWE1 (phosphorylation)
  GIN4 -| SWE1 (phosphorylation)
  the complex of APC1 group + CDH1 -| CDC5; CLB1/CLB2 (ubiquitination)
  CDC5 -| SWE1 (phosphorylation)
  the complex of DBF2/DBF20 + MOB1 -> CDC14 (phosphorylation)
  the complex of PHO2 + PHO4 => PHO5_11_12

[Orthologs on the map]
  checkpoint serine/threonine-protein kinase (BUB1, K02178) [EC 2.7.11.1]: human BUB1; budding yeast BUB1
  cell cycle arrest protein BUB2 (BUB2, K02179): budding yeast BUB2
  cell cycle arrest protein BUB3 (BUB3, K02180): human BUB3; budding yeast BUB3
  cell cycle arrest protein BFA1 (BFA1, K02181): budding yeast BFA1
  DNA replication licensing factor MCM5 (MCM5, CDC46, K02209) [EC 5.6.2.3]: human MCM5; budding yeast MCM5
  DNA replication licensing factor MCM7 (MCM7, CDC47, K02210) [EC 5.6.2.3]: human MCM7; budding yeast MCM7
  DNA replication licensing factor MCM4 (MCM4, CDC54, K02212) [EC 5.6.2.3]: human MCM4; budding yeast MCM4
  cell division control protein 6 (CDC6, K02213): human CDC6; budding yeast CDC6
  cell division control protein 7 (CDC7, K02214) [EC 2.7.11.1]: human CDC7; budding yeast CDC7
  serine/threonine-protein kinase CHEK1 (CHEK1, K02216) [EC 2.7.11.1]: human CHEK1; budding yeast CHK1
  cyclin-dependent kinase regulatory subunit CKS1 (CKS1, K02219): human CKS1B, CKS2; budding yeast CKS1
  G2/mitotic-specific cyclin 1 (CLB1, K02220): budding yeast CLB1
  DASH complex subunit DAM1 (DAM1, K02307): budding yeast DAM1
  regulatory subunit for Cdc7p protein kinase (DBF4, K02309): budding yeast DBF4
  separase (ESP1, K02365) [EC 3.4.22.49]: human ESPL1; budding yeast ESP1
  serine/threonine-protein kinase HSL1, negative regulator of Swe1 kinase (HSL1, K02515) [EC 2.7.11.-]: budding yeast HSL1
  type II protein arginine methyltransferase (PRMT5, HSL7, K02516) [EC 2.1.1.320]: human PRMT5; budding yeast HSL7
  mitotic spindle assembly checkpoint protein MAD2 (MAD2, K02537): human MAD2L1; budding yeast MAD2
  DNA replication licensing factor MCM2 (MCM2, K02540) [EC 5.6.2.3]: human MCM2; budding yeast MCM2
  DNA replication licensing factor MCM3 (MCM3, K02541) [EC 5.6.2.3]: human MCM3; budding yeast MCM3
  DNA replication licensing factor MCM6 (MCM6, K02542) [EC 5.6.2.3]: human MCM6; budding yeast MCM6
  cell cycle checkpoint protein MEC1 (MEC1, K02543): budding yeast MEC1
  G2-specific checkpoint protein (MEC3, K02544): budding yeast MEC3
  M-phase inducer tyrosine phosphatase (MIH1, K02555) [EC 3.1.3.48]: budding yeast MIH1
  origin recognition complex subunit 1 (ORC1, K02603): human ORC1; budding yeast ORC1
  origin recognition complex subunit 2 (ORC2, K02604): human ORC2; budding yeast ORC2
  origin recognition complex subunit 3 (ORC3, K02605): human ORC3; budding yeast ORC3
  origin recognition complex subunit 4 (ORC4, K02606): human ORC4; budding yeast ORC4
  origin recognition complex subunit 5 (ORC5, K02607): human ORC5; budding yeast ORC5
  origin recognition complex subunit 6 (ORC6, K02608): human ORC6; budding yeast ORC6
  cell cycle regulator (PDS1, K02627): budding yeast PDS1
  regulatory protein PHO2 (PHO2, K02646): budding yeast PHO2
  cell cycle checkpoint protein (HRAD1, RAD17, K02830) [EC 3.1.11.2]: human RAD1; budding yeast RAD17
  ser/thr/tyr protein kinase RAD53 (RAD53, K02831) [EC 2.7.11.-]: budding yeast RAD53
  substrate and inhibitor of the cyclin-dependent protein kinase CDC28 (SIC1, K03085): budding yeast SIC1
  S-phase kinase-associated protein 1 (SKP1, CBF3D, K03094): human SKP1; budding yeast SKP1
  mitosis inhibitor protein kinase SWE1 (SWE1, K03114) [EC 2.7.11.1]: budding yeast SWE1
  cullin 1 (CUL1, CDC53, K03347): human CUL1; budding yeast CDC53
  anaphase-promoting complex subunit 1 (APC1, ANAPC1, K03348): human ANAPC1; budding yeast APC1
  anaphase-promoting complex subunit 2 (APC2, ANAPC2, K03349): human ANAPC2; budding yeast APC2
  anaphase-promoting complex subunit 3 (APC3, CDC27, K03350): human CDC27; budding yeast CDC27
  anaphase-promoting complex subunit 4 (APC4, ANAPC4, K03351): human ANAPC4; budding yeast APC4
  anaphase-promoting complex subunit 5 (APC5, ANAPC5, K03352): human ANAPC5; budding yeast APC5
  anaphase-promoting complex subunit 6 (APC6, CDC16, K03353): human CDC16; budding yeast CDC16
  anaphase-promoting complex subunit 7 (APC7, ANAPC7, K03354): human ANAPC7
  anaphase-promoting complex subunit 8 (APC8, CDC23, K03355): human CDC23; budding yeast CDC23
  anaphase-promoting complex subunit 9 (APC9, K03356): budding yeast APC9
  anaphase-promoting complex subunit 10 (APC10, ANAPC10, K03357): human ANAPC10; budding yeast DOC1
  anaphase-promoting complex subunit 11 (APC11, ANAPC11, K03358): human ANAPC11; budding yeast APC11
  anaphase-promoting complex subunit 12 (APC12, CDC26, K03359): human CDC26; budding yeast CDC26
  F-box and leucine-rich repeat protein GRR1 (GRR1, K03360): budding yeast GRR1
  F-box and WD-40 domain protein CDC4 (CDC4, K03361): budding yeast CDC4
  cell division cycle 20, cofactor of APC complex (CDC20, K03363): human CDC20; budding yeast CDC20
  cell division cycle 20-like protein 1, cofactor of APC complex (CDH1, FZR1, K03364): human FZR1; budding yeast CDH1
  serine/threonine-protein phosphatase 2A regulatory subunit A (PPP2R1, K03456): human PPP2R1A, PPP2R1B; budding yeast TPD3
  E3 ubiquitin-protein ligase RBX1 (RBX1, ROC1, K03868) [EC 2.3.2.32]: human RBX1; budding yeast HRT1
  serine/threonine-protein phosphatase 2A regulatory subunit B (PPP2R2, K04354): human PPP2R2A, PPP2R2B, PPP2R2C, PPP2R2D; budding yeast CDC55
  mitogen-activated protein kinase 1/3 (ERK, MAPK1_3, K04371) [EC 2.7.11.24]: human MAPK1, MAPK3; budding yeast FUS3, KSS1
  serine/threonine-protein phosphatase 2A catalytic subunit (PPP2C, K04382) [EC 3.1.3.16]: human PPP2CA, PPP2CB; budding yeast PPH21, PPH22
  cyclin-dependent kinase (CDC28, CDC2, K04563) [EC 2.7.11.22]: budding yeast CDC28
  cell division control protein 45 (CDC45, K06628): human CDC45; budding yeast CDC45
  structural maintenance of chromosome 1 (SMC1, K06636): human SMC1B, SMC1A; budding yeast SMC1
  cell division cycle 14 (CDC14, K06639) [EC 3.1.3.16, 3.1.3.48]: human CDC14C, CDC14B, CDC14A; budding yeast CDC14
  serine/threonine-protein kinase CHEK2 (CHEK2, K06641) [EC 2.7.11.1]: human CHEK2; budding yeast DUN1
  G1/S-specific cyclin CLN3 (CLN3, K06646): budding yeast CLN3
  transcription factor MBP1 (MBP1, K06647): budding yeast MBP1
  regulatory protein SWI6 (SWI6, K06648): budding yeast SWI6
  regulatory protein SWI4 (SWI4, K06649): budding yeast SWI4
  G1/S-specific cyclin CLN2 (CLN2, K06650): budding yeast CLN2
  S-phase entry cyclin 5/6 (CLB5_6, K06651): budding yeast CLB6, CLB5
  cyclin-dependent kinase inhibitor FAR1 (FAR1, K06652): budding yeast FAR1
  CDK inhibitor PHO81 (PHO81, K06653): budding yeast PHO81
  phosphate system cyclin PHO80 (PHO80, K06654): budding yeast PHO80
  negative regulator of the PHO system (PHO85, K06655) [EC 2.7.11.22]: budding yeast PHO85
  PHO85 cyclin-1 (PCL1, K06656): budding yeast PCL1
  PHO85 cyclin-2/9 (PCL2_9, K06657): budding yeast PCL2, PCL9
  phosphate system positive regulatory protein PHO4 (PHO4, K06658): budding yeast PHO4
  G2/mitotic-specific cyclin 3/4 (CLB3_4, K06659): budding yeast CLB3, CLB4
  cell cycle serine/threonine-protein kinase CDC5/MSD2 (CDC5, K06660) [EC 2.7.11.21]: budding yeast CDC5
  DNA repair protein RAD9 (RAD9, K06661): budding yeast RAD9
  cell cycle checkpoint protein (HRAD17, RAD24, K06662): human RAD17; budding yeast RAD24
  DNA damage checkpoint protein (DDC1, K06663): budding yeast DDC1
  general transcriptional corepressor CYC8 (SSN6, CYC8, K06665): budding yeast CYC8
  general transcriptional corepressor TUP1 (TUP1, K06666): budding yeast TUP1
  serine/threonine-protein kinase CAK1 (CAK1, K06667) [EC 2.7.11.22]: budding yeast CAK1
  serine/threonine-protein kinase GIN4 (GIN4, K06668) [EC 2.7.11.-]: budding yeast GIN4
  structural maintenance of chromosome 3 (chondroitin sulfate proteoglycan 6) (SMC3, CSPG6, K06669): human SMC3; budding yeast SMC3
  cohesin complex subunit SCC1 (SCC1, MCD1, K06670): human RAD21; budding yeast MCD1
  cohesin complex subunit SA-1/2 (STAG1_2, SCC3, K06671): human STAG1, STAG2; budding yeast IRR1
  cohesin loading factor subunit SCC2 (SCC2, NIPBL, K06672): human NIPBL; budding yeast SCC2
  cohesin loading factor subunit SCC4 (SCC4, K06673): budding yeast SCC4
  structural maintenance of chromosome 2 (SMC2, K06674): human SMC2; budding yeast SMC2
  structural maintenance of chromosome 4 (SMC4, K06675): human SMC4; budding yeast SMC4
  condensin complex subunit 2 (BRRN1, BRN1, K06676): human NCAPH; budding yeast BRN1
  condensin complex subunit 1 (YCS4, CNAP1, K06677): human NCAPD2; budding yeast YCS4
  condensin complex subunit 3 (YCG1, CAPG, K06678): human NCAPG; budding yeast YCG1
  mitotic spindle assembly checkpoint protein MAD1 (MAD1, K06679): human MAD1L1; budding yeast MAD1
  spindle assembly checkpoint component MAD3 (MAD3, K06680): budding yeast MAD3
  Gdp/GTP exchange factor required for growth at low temperatures (LTE1, K06681): budding yeast LTE1
  Gtp-binding protein of the ras superfamily involved in termination of M-phase (TEM1, K06682): budding yeast TEM1
  cell division control protein CDC15 (CDC15, K06683) [EC 2.7.11.1]: budding yeast CDC15
  cell cycle protein kinase DBF2 (DBF2, K06684) [EC 2.7.11.-]: budding yeast DBF2
  MOB kinase activator 1 (MOB1, Mats, K06685): human MOB1A, MOB1B; budding yeast MOB1
  cell cycle protein kinase DBF20 (DBF20, K06686) [EC 2.7.11.-]: budding yeast DBF20
  nucleolar protein involved in exit from mitosis (NET1, ESC5, K06687): budding yeast NET1
  serine/threonine-protein kinase TTK/MPS1 (TTK, MPS1, K08866) [EC 2.7.12.1]: human TTK; budding yeast MPS1
  regulatory factor X 1/2/3 (RFX1_2_3, K09173): human RFX1, RFX2, RFX3; budding yeast RFX1
  regulatory protein SWI5 (SWI5, K09202): budding yeast SWI5
  F-box and WD-40 domain protein MET30 (MET30, K10259): budding yeast MET30
  mediator of replication checkpoint protein 1 (MRC1, K11272): budding yeast MRC1
  homeobox protein YOX1/YHP1 (YOX1, YHP1, K12411): budding yeast YHP1, YOX1
  pheromone receptor transcription factor (MCM1, K12412): budding yeast MCM1
  G1-specific transcriptional repressor WHI5 (WHI5, K12413): budding yeast WHI5
  DNA replication licensing factor, required for pre-replication complex assembly (TAH11, K12414): budding yeast TAH11
  anaphase-promoting complex subunit SWM1 (SWM1, APC13, K12416): budding yeast SWM1
  kinetochore protein SLK19 (SLK19, K12575): budding yeast SLK19
  sporulation-specific protein 12 (SPO12, K12576): budding yeast SPO12
  DNA replication fork-blocking protein FOB1 (FOB1, K12577): budding yeast FOB1
  DNA damage checkpoint protein LCD1 (LCD1, ddc2, K12578): budding yeast LCD1
  G1/S-specific cyclin CLN1 (CLN1, K12760): budding yeast CLN1
  serine/threonine-protein kinase KCC4 (KCC4, K18639) [EC 2.7.11.1]: budding yeast KCC4
  dual specificity tyrosine-phosphorylation-regulated kinase 2/3/4 (DYRK2_3_4, K18669) [EC 2.7.12.1]: human DYRK3, DYRK2, DYRK4
  mitosis inducer protein kinase Cdr2 (CDR2, K18679) [EC 2.7.11.1]
  mitosis inducer protein kinase Cdr1 (CDR1, K18680) [EC 2.7.11.1]
  repressible acid phosphatase (PHO5_11_12, K23458) [EC 3.1.3.2]: budding yeast PHO11, PHO5, PHO12
  G2/mitotic-specific cyclin 2 (CLB2, K23469): budding yeast CLB2

[Compounds]
  Orthophosphate (C00009)
  3',5'-Cyclic AMP (C00575)

[Related pathways]
  MAPK signaling pathway (map04010)
  Calcium signaling pathway (map04020)
  Ubiquitin mediated proteolysis (map04120)

[Cross-references]
  GO: 0000278

[References]
  Devault A et al. Identification of Tah11/Sid2 as the ortholog of the replication licensing factor Cdt1 in Saccharomyces cerevisiae. Curr Biol 12:689-94 (2002) doi:10.1016/S0960-9822(02)00768-6
  de Bruin RA et al. Cln3 activates G1-specific transcription via phosphorylation of the SBF bound repressor Whi5. Cell 117:887-98 (2004) doi:10.1016/j.cell.2004.05.025
  Costanzo M et al. CDK activity antagonizes Whi5, an inhibitor of G1/S transcription in yeast. Cell 117:899-913 (2004) doi:10.1016/j.cell.2004.05.024
  Pramila T et al. Conserved homeodomain proteins interact with MADS box protein Mcm1 to restrict ECB-dependent transcription to the M/G1 phase of the cell cycle. Genes Dev 16:3034-45 (2002) doi:10.1101/gad.1034302
  Schwickart M et al. Swm1/Apc13 is an evolutionarily conserved subunit of the anaphase-promoting complex stabilizing the association of Cdc16 and Cdc27. Mol Cell Biol 24:3562-76 (2004) doi:10.1128/MCB.24.8.3562-3576.2004
  Penkner AM et al. Mnd2, an essential antagonist of the anaphase-promoting complex during meiotic prophase. Cell 120:789-801 (2005) doi:10.1016/j.cell.2005.01.017
  Pesin JA and Orr-Weaver TL. Regulation of APC/C activators in mitosis and meiosis. Annu Rev Cell Dev Biol 24:475-99 (2008) doi:10.1146/annurev.cellbio.041408.115949
  Dirick L et al. Roles and regulation of Cln-Cdc28 kinases at the start of the cell cycle of Saccharomyces cerevisiae. EMBO J 14:4803-13 (1995) PMID:7588610
  Bahler J. Cell-cycle control of gene expression in budding and fission yeast. Annu Rev Genet 39:69-94 (2005) doi:10.1146/annurev.genet.39.110304.095808
  Peter M and Herskowitz I. Direct inhibition of the yeast cyclin-dependent kinase Cdc28-Cln by Far1. Science 265:1228-31 (1994) PMID:8066461
  Henchoz S et al. Phosphorylation- and ubiquitin-dependent degradation of the cyclin-dependent kinase inhibitor Far1p in budding yeast. Genes Dev 11:3046-60 (1997) PMID:9367986
  Feldman RM et al. A complex of Cdc4p, Skp1p, and Cdc53p/cullin catalyzes ubiquitination of the phosphorylated CDK inhibitor Sic1p. Cell 91:221-30 (1997) PMID:9346239
  Schwob E et al. The B-type cyclin kinase inhibitor p40SIC1 controls the G1 to S transition in S. cerevisiae. Cell 79:233-44 (1994) PMID:7954792
  Mendenhall MD and Hodge AE. Regulation of Cdc28 cyclin-dependent protein kinase activity during the cell cycle of the yeast Saccharomyces cerevisiae. Microbiol Mol Biol Rev 62:1191-243 (1998) PMID:9841670
  Zachariae W and Nasmyth K. Whose end is destruction: cell division and the anaphase-promoting complex. Genes Dev 13:2039-58 (1999) doi:10.1101/gad.13.16.2039
  Jares P et al. The Cdc7/Dbf4 protein kinase: target of the S phase checkpoint? EMBO Rep 1:319-22 (2000) doi:10.1093/embo-reports/kvd076
  Elsasser S et al. Phosphorylation controls timing of Cdc6p destruction: A biochemical analysis. Mol Biol Cell 10:3263-77 (1999) doi:10.1091/mbc.10.10.3263
  Skowyra D et al. Reconstitution of G1 cyclin ubiquitination with complexes containing SCFGrr1 and Rbx1. Science 284:662-5 (1999) doi:10.1126/science.284.5414.662
  Mouillon JM and Persson BL. New aspects on phosphate sensing and signalling in Saccharomyces cerevisiae. FEMS Yeast Res 6:171-6 (2006) doi:10.1111/j.1567-1364.2006.00036.x
  Bean JM et al. High functional overlap between MluI cell-cycle box binding factor and Swi4/6 cell-cycle box binding factor in the G1/S transcriptional program in Saccharomyces cerevisiae. Genetics 171:49-61 (2005) doi:10.1534/genetics.105.044560
  Deshaies RJ. Phosphorylation and proteolysis: partners in the regulation of cell division in budding yeast. Curr Opin Genet Dev 7:7-16 (1997) PMID:9024629
  Asano S et al. Concerted mechanism of Swe1/Wee1 regulation by multiple kinases in budding yeast. EMBO J 24:2194-204 (2005) doi:10.1038/sj.emboj.7600683
  Kaiser P et al. Cdc34 and the F-box protein Met30 are required for degradation of the Cdk-inhibitory kinase Swe1. Genes Dev 12:2587-97 (1998) PMID:9716410
  Barral Y et al. Nim1-related kinases coordinate cell cycle progression with the organization of the peripheral cytoskeleton in yeast. Genes Dev 13:176-87 (1999) PMID:9925642
  Taylor SS. Chromosome segregation: dual control ensures fidelity. Curr Biol 9:R562-4 (1999) doi:10.1016/S0960-9822(99)80355-8
  Lew DJ and Burke DJ. The spindle assembly and spindle position checkpoints. Annu Rev Genet 37:251-82 (2003) doi:10.1146/annurev.genet.37.042203.120656
  Simanis V. Events at the end of mitosis in the budding and fission yeasts. J Cell Sci 116:4263-75 (2003) doi:10.1242/jcs.00807
  Toyn JH and Johnston LH. The Dbf2 and Dbf20 protein kinases of budding yeast are activated after the metaphase to anaphase cell cycle transition. EMBO J 13:1103-13 (1994) PMID:8131744
  Amon A. Together until separin do us part. Nat Cell Biol 3:E12-4 (2001) doi:10.1038/35050642
  Ciosk R et al. Cohesin's binding to chromosomes depends on a separate complex consisting of Scc2 and Scc4 proteins. Mol Cell 5:243-54 (2000) doi:10.1016/S1097-2765(00)80420-7
  Freeman L et al. The condensin complex governs chromosome condensation and mitotic transmission of rDNA. J Cell Biol 149:811-24 (2000) doi:10.1083/jcb.149.4.811
  Fu Y et al. DNA damage-induced gene expression in Saccharomyces cerevisiae. FEMS Microbiol Rev 32:908-26 (2008) doi:10.1111/j.1574-6976.2008.00126.x
  Friedel AM et al. ATR/Mec1: coordinating fork stability and repair. Curr Opin Cell Biol 21:237-44 (2009) doi:10.1016/j.ceb.2009.01.017
  Chen SH and Zhou H. Reconstitution of Rad53 activation by Mec1 through adaptor protein Mrc1. J Biol Chem 284:18593-604 (2009) doi:10.1074/jbc.M109.018242
  Amon A. A decade of Cdc14--a personal perspective. Delivered on 9 July 2007 at the 32nd FEBS Congress in Vienna, Austria. FEBS J 275:5774-84 (2008) doi:10.1111/j.1742-4658.2008.06693.x
  PubMed ids linked to this entry: 10213692, 10465783, 10469560, 10512865, 10811823, 10882066, 11146641, 11269496, 11967159, 12464633, 14514882, 14616062, 15060174, 15210110, 15210111, 15797380, 15920482, 15965243, 16285853, 16487340, 18598214, 18616603, 19021755, 19230642, 19457865, 7588610, 7954792, 8066461, 8131744, 9716410, 9841670, 9925642, 9024629, 9346239, 9367986
